hsa-miR-3910
Homo sapiens, miRTarBase

Content: experimentally tested microRNA to target interactions; genes are those of the organism named

Weak evidence from HITS-CLIP, PMID 19536157 (4):
B4GALNT3, DLEU1, FSTL3, MAPKAPK5

Weak evidence from HITS-CLIP, PMID 21572407 (1):
- COL13A1 (collagen type XIII alpha 1 chain)

Weak evidence from HITS-CLIP, PMID 23313552 (5):
BAHD1, RPL14, MAN2B2, CDK1, PLLP

Weak evidence from HITS-CLIP, PMID 23824327 (9):
- ADRB3 (adrenoceptor beta 3)
- CD1D (CD1d molecule)
- GJD2 (gap junction protein delta 2)
- MYO10 (myosin X)
- PDE11A (phosphodiesterase 11A)
- SOX9 (SRY-box transcription factor 9)
- TMEM181 (transmembrane protein 181)
- UBXN2B (UBX domain protein 2B)
- ZNF724 (zinc finger protein 724)

Weak evidence from HITS-CLIP, PMID 27418678 (2):
- ARSD (arylsulfatase D)
- LDB1 (LIM domain binding 1)

Weak evidence from PAR-CLIP, PMID 20371350 (39):
- GXYLT1 (glucoside xylosyltransferase 1)
- CHSY1 (chondroitin sulfate synthase 1)
- VAMP3 (vesicle associated membrane protein 3)
- SNX18 (sorting nexin 18)
- ANP32E (acidic nuclear phosphoprotein 32 family member E)
- LYSMD3 (LysM domain containing 3)
- SFT2D3 (SFT2 domain containing 3)
- ZFP36L1 (ZFP36 like 1 zinc finger CCCH-type)
- CENPQ (centromere protein Q)
- PARP16 (poly(ADP-ribose) polymerase family member 16)
- LRRC1 (leucine rich repeat containing 1)
- ZNF207 (zinc finger protein 207)
- KLHL42 (kelch like family member 42)
- FANCF (FA complementation group F)
- PCCB (propionyl-CoA carboxylase subunit beta)
- QKI (QKI, KH domain containing RNA binding)
- NCMAP (non-compact myelin associated protein)
- EIF5 (eukaryotic translation initiation factor 5)
- OTUD1 (OTU deubiquitinase 1)
- POC1B-GALNT4 (POC1B-GALNT4 readthrough)
- ZWINT (ZW10 interacting kinetochore protein)
- PTBP1 (polypyrimidine tract binding protein 1)
- TMEM41A (transmembrane protein 41A)
- PPP2R2A (protein phosphatase 2 regulatory subunit Balpha)
- MRPL49 (mitochondrial ribosomal protein L49)
- SERTAD3 (SERTA domain containing 3)
- NFIX (nuclear factor I X)
- RO60 (Ro60, Y RNA binding protein)
- ZNF281 (zinc finger protein 281)
- GALNT4 (polypeptide N-acetylgalactosaminyltransferase 4)
- CREBRF (CREB3 regulatory factor)
- KLHL28 (kelch like family member 28)
- SCAMP4 (secretory carrier membrane protein 4)
- DDI2 (DDI proteasomal shuttling factor 2)
- SPRTN (SprT-like N-terminal domain)
- PTBP3 (polypyrimidine tract binding protein 3)
- LPCAT3 (lysophosphatidylcholine acyltransferase 3)
- GTF2E1 (general transcription factor IIE subunit 1)
- ITGB1 (integrin subunit beta 1)

Weak evidence from PAR-CLIP, PMID 21572407 (7):
- DDAH1 (dimethylarginine dimethylaminohydrolase 1)
- EFCAB14 (EF-hand calcium binding domain 14)
- FBXO28 (F-box protein 28)
- IFNAR2 (interferon alpha and beta receptor subunit 2)
- SMARCE1 (SWI/SNF related BAF chromatin remodeling complex subunit E1)
- ZNF460 (zinc finger protein 460)
- ZNF507 (zinc finger protein 507)

Weak evidence from PAR-CLIP, PMID 22012620 (4):
HEPHL1, ZNF582, AMOTL1, ATXN7L1

Weak evidence from PAR-CLIP, PMID 22100165 (4):
- CAND1 (cullin associated and neddylation dissociated 1)
- NFAT5 (nuclear factor of activated T cells 5)
- RD3 (RD3 regulator of GUCY2D)
- ZNF514 (zinc finger protein 514)

Weak evidence from PAR-CLIP, PMID 22291592 (1):
- KCNJ6 (potassium inwardly rectifying channel subfamily J member 6)

Weak evidence from PAR-CLIP, PMID 23446348 (6):
- CEP104 (centrosomal protein 104)
- KLHL15 (kelch like family member 15)
- MYLIP (myosin regulatory light chain interacting protein)
- PI4K2B (phosphatidylinositol 4-kinase type 2 beta)
- SLC16A1 (solute carrier family 16 member 1)
- ZNF772 (zinc finger protein 772)

Weak evidence from PAR-CLIP, PMID 23592263 (20):
SLC71A2, ITPRIP, TNPO2, RNF41, PLIN3, CARNMT1, ARHGAP1, AKIRIN1, TMTC1, PRR14L, MTDH, PANK2, COMMD5, DDX52, PGM2L1, SRP9, TIPIN, ZFP69B, METTL1, ICMT

Weak evidence from PAR-CLIP, PMID 23708386 (1):
- AREL1 (apoptosis resistant E3 ubiquitin protein ligase 1)

Weak evidence from PAR-CLIP, PMID 24398324 (1):
CDK4

Weak evidence from PAR-CLIP, PMID 26701625 (10):
- AGO2 (argonaute RISC catalytic component 2)
- DCUN1D5 (defective in cullin neddylation 1 domain containing 5)
- MLLT1 (MLLT1 super elongation complex subunit)
- NFIC (nuclear factor I C)
- PNPLA2 (patatin like domain 2, triacylglycerol lipase)
- SART3 (spliceosome associated factor 3, U4/U6 recycling protein)
- STK35 (serine/threonine kinase 35)
- STK4 (serine/threonine kinase 4)
- TMEM41B (transmembrane protein 41B)
- WDR82 (WD repeat domain 82)

Weak evidence from PAR-CLIP, PMID 27292025 (7):
GNL3L, RMDN1, SMU1, ATP6V1E1, CDKN1A, MAGEA12, ZCCHC4
